Sec24c: innate immunity interactions
Curated in InnateDB. Organism: Mus musculus.

Complex of 291 interactors (physical association; G3bp1 rna, Mug1 rna, Sepsecs rna, Kif24 rna, Rtn3 rna, Tmem210 rna, Bpifb5 rna, Bcas1 rna, Mamld1 rna, 4933411K16Rik rna, Mfge8 rna, Tead3 rna, Cope rna, P4htm rna, Dnttip1 rna, Rab11fip2 rna, Dnajc10 rna, Src rna, Fbxo28 rna, Fstl4 rna, Mrpl15 rna, Zc3h10 rna, Mob3b rna, Mt4 rna, Bdkrb1 rna, Hmox1 rna, 6030452D12Rik rna, Ubr3 rna, Ikbke rna, Ctnna1 rna, Dcaf7 rna, Kndc1 rna, Camk1g rna, Dcaf5 rna, Hira rna, Ranbp2 rna, Kpnb1 rna, Mink1 rna, BC025446 rna, 1700019G17Rik rna, Ddx17 rna, Taar9 rna, Pgf rna, Mapk8ip2 rna, Rps2 rna, Slc25a4 rna, Chid1 rna, Slc25a1 rna, Pycrl rna, Tmprss3 rna, Gm6460 rna, Draxin rna, Tnxb rna, Fus rna, Rangap1 rna, Stk17b rna, Gtpbp6 rna, Fgfr4 rna, Miox rna, 2310061C15Rik rna, Tnrc6c rna, Nlrc5 rna, Epn1 rna, Dlst rna, Neu1 rna, Asb13 rna, Rere rna, Luc7l2 rna, Srsf1 rna, Ccnc rna, Ebf4 rna, Chd4 rna, Mknk2 rna, Hadh rna, Scarf2 rna, 2310036O22Rik rna, Acsf2 rna, Cxcr4 rna, Ddi2 rna, Mtch2 rna, Zfp692 rna, Ifngr2 rna, March6 rna, Rundc3a rna, Snhg3 rna, Kpna2 rna, Sox15 rna, BC005537 rna, Hdac10 rna, Pcsk7 rna, Npm3 rna, Pfkl rna, Gabarap rna, Serpina10 rna, Ddx51 rna, Sdk2 rna, Csnk1g2 rna, Pi4ka rna, Rnf115 rna, Sumo3 rna, Gnpat rna, Masp2 rna, Tbrg4 rna, Vamp2 rna, Sdf2l1 rna, Alg9 rna, Cth rna, Parvg rna, Tssk5 rna, Sh3rf1 rna, Zranb2 rna, Sec24c rna, Recql5 rna, Psmd6 rna, Parl rna, Rsl24d1 rna, Rnf5 rna, Mdn1 rna, Rab4b rna, Rexo1 rna, Thumpd3 rna, Atp13a2 rna, Pou2af1 rna, Timm23 rna, Chd3 rna, Tmbim6 rna, Ifrd2 rna, Srsf5 rna, Gnas rna, Smg5 rna, Hnrnpab rna, Mal rna, Pex19 rna, Srpr rna, Rnf4 rna, Olfr1163 rna, Traf2 rna, Bap1 rna, Aspa rna, Shisa5 rna, Acaca rna, Ddx50 rna, Olfr684 rna, Rbx1 rna, Coq6 rna, Dtnb rna, Eif4g1 rna, Morc2a rna, Opn5 rna, Anapc2 rna, Lrrc33 rna, Rabggtb rna, Pdia6 rna, Tcf3 rna, Glt8d1 rna, Wdr61 rna, Inhbb rna, Adnp2 rna, Ilf3 rna, Ubp1 rna, Ranbp3 rna, R3hdm1 rna, Mcm7 rna, Xrn2 rna, Hiat1 rna, Mcm4 rna, Pa2g4 rna, P2rx4 rna, Dand5 rna, Slc29a1 rna, Elovl1 rna, Ccna2 rna, Rbm38 rna, Dtymk rna, Appbp2 rna, ORF61 rna, Mef2d rna, Mkrn1 rna, Tkt rna, Ddx49 rna, Dgkz rna, Amy1 rna, Nat10 rna, Ankzf1 rna, Cabin1 rna, Ptp4a2 rna, Lactb2 rna, Pml rna, Imp3 rna, Polr2d rna, Bst2 rna, Emd rna, 2010204K13Rik rna, D4Wsu53e rna, Lrrc71 rna, Rcl1 rna, Arhgap23 rna, Ahcy rna, Bhlhe40 rna, Cyb5r1 rna, Bag3 rna, Ivns1abp rna, Lphn1 rna, Ak2 rna, Spcs3 rna, Tug1 rna, Nedd8 rna, B4galt1 rna, Pitpnm2 rna, 2410001C21Rik rna, Actc1 rna, Rasal1 rna, Rnf123 rna, TDPOZ1 rna, 1300001I01Rik rna, Xrcc6bp1 rna, Rer1 rna, Cyb5b rna, Pcnp rna, Stmn1 rna, Nup62 rna, Gna11 rna, Ncapd2 rna, Dpp7 rna, Vipas39 rna, Arfgap1 rna, Cd72 rna, Mll2 rna, Klhdc2 rna, Mll3 rna, Rmnd1 rna, 2810008D09Rik rna, Wdr77 rna, Slc35c2 rna, Tlk2 rna, Pdcd6 rna, Irf3 rna, Rgl2 rna, Rrnad1 rna, Clk1 rna, BC005624 rna, Zcchc17 rna, Fermt3 rna, Dync1li1 rna, Ing4 rna, Ace rna, Mettl22 rna, Tef rna, Dnaja3 rna, Pafah1b3 rna, Pdcd11 rna, Atp2a1 rna, Sall1 rna, Ctsa rna, Atg4d rna, Rbm6 rna, Slc25a12 rna, Psmb7 rna, Dctn2 rna, Ino80 rna, Chtop rna, Fbxl3 rna, Bmi1 rna, Csnk1d rna, Arl1 rna, Clcn4-2 rna, Tuba3a rna, Oxct1 rna, Trim25 rna, Tbc1d23 rna, Pnp rna, Mbtd1 rna, Trim11 rna, Akt3 rna, Kif1c rna, Prpsap1 rna, Smap2 rna, Larp1 rna, Olfr456 rna, Supt4h1 rna, Spata2 rna, Uhrf1bp1l rna, Sae1 rna). rna immunoprecipitation, B cell, spleen, PMID 23553835